Tpte (MGI:MGI:2446460)
Organism: Mus musculus
Type: Gene Ontology causal activity model

Other statements:
- Tpte (located in Golgi apparatus) [PMID 11810268]